Pathway: fatty acid biosynthesis
Organism: Botrytis cinerea (strain B05.10) (Noble rot fungus) (Botryotinia fuckeliana)

Class: Lipid metabolism

Member: Very-long-chain 3-oxoacyl-CoA reductase, gene BC1G_11561, UniProt A6SG70, EC 1.1.1.330
  a very-long-chain (3R)-3-hydroxyacyl-CoA + NADP(+) = a very-long-chain 3-oxoacyl-CoA + NADPH + H(+) [RHEA:48680]
  Location: Endoplasmic reticulum membrane; Single-pass membrane protein
  Function: Component of the microsomal membrane bound fatty acid elongation system, which produces the 26-carbon very long-chain fatty acids (VLCFA) from palmitate. Catalyzes the reduction of the 3-ketoacyl-CoA intermediate that is formed in each cycle of fatty acid elongation. VLCFAs serve as precursors for ceramide and sphingolipids.
  Evidence for the pathway: by similarity
